Pentose phosphate pathway in Francisella tularensis subsp. tularensis (strain FSC 198)

Class: Carbohydrate degradation

Sub-pathway: D-ribose 5-phosphate from D-ribulose 5-phosphate (non-oxidative stage)
Step 1 of 1: Ribose-5-phosphate isomerase A, gene rpiA (FTF1208), UniProt Q14H27, EC 5.3.1.6
  aldehydo-D-ribose 5-phosphate = D-ribulose 5-phosphate [RHEA:14657]
  Evidence for the pathway: by sequence model
